Target: MT-ATP6
Organism: Homo sapiens
Identifier: P00846
Protein name: ATP synthase F(0) complex subunit a

Regulation collected from pathway and interaction resources:
Signalling regulators without a cited paper, each activates MT-ATP6: PTCD1 [Wang]
USF2 (Upstream stimulatory factor 2) induces transcription of MT-ATP6 [NTNU.Curated; PMID 9840809]
YY1 (Transcriptional repressor protein YY1) induces transcription of MT-ATP6 [NTNU.Curated; PMID 9840809]

Intercellular roles and location: intracellular, receptor, transmembrane